OptFlux repository model AraGEM: Inositol phosphate metabolism
Organism: Arabidopsis thaliana
12 reactions and 25 genes.

- Inositol 1-phosphate <=> D-Glucose 6-phosphate in the cytosol. inositol-3-phosphate synthase isozyme 2 / myo-inositol-1-phosphate synthase 2 / MI-1-P synthase 2 / IPS 2 (EC 5.5.1.4), encoded by MIPS2 or MIPS1 or MIPS3.
- ATP_c + 1-Phosphatidyl-D-myo-inositol => ADP_c + 1-Phosphatidyl-1D-myo-inositol 3-phosphate in the cytosol. phosphatidylinositol 3-kinase (PI3K) (EC 2.7.1.137), encoded by VPS34.
- 1D-myo-Inositol 1,3,4,5,6-pentakisphosphate + ATP_c => myo-Inositol hexakisphosphate + ADP_c in the cytosol. protein kinase (ADK1) (EC 2.7.1.158), no gene assigned.
- ATP_c + 1-Phosphatidyl-D-myo-inositol => ADP_c + 1-Phosphatidyl-1D-myo-inositol 4-phosphate in the cytosol. ATPI4K ALPHA (Arabidopsis thaliana phosphatidylinositol 4-kinase alpha); inositol or phosphatidylinositol kinase (EC 2.7.1.67), encoded by ATPI4K ALPHA.
- ATP_c + 1-Phosphatidyl-1D-myo-inositol 4-phosphate => ADP_c + 1-Phosphatidyl-D-myo-inositol 4,5-bisphosphate in the cytosol. phosphatidylinositol-4-phosphate 5-kinase family protein (EC 2.7.1.68), encoded by AT1G10900 or PIP5K1 or AT1G60890 or FAB1C or PIP5K2 or PIP5K3 or PIP5K5 or PIP5K6 or PIP5K9 or FAB1B or PIP5K4 or FAB1A.
- Inositol 1-phosphate + H2O_c <=> myo-Inositol + Orthophosphate_c in the cytosol. inositol-1(or 4)-monophosphatase, putative / inositol monophosphatase, putative / IMPase, putative (EC 3.1.3.25), encoded by VTC4.
- myo-Inositol + Oxygen_c => D-Glucuronate + H2O_c in the cytosol. MIOX1 (MYO-INISITOL OXYGENASE), oxidoreductase (EC 1.13.99.1), encoded by MIOX1 or MIOX2 or MIOX4 or MIOX5.
- myo-Inositol 4-phosphate + H2O_c => myo-Inositol + Orthophosphate_c in the cytosol. inositol-1(or 4)-monophosphatase, putative / inositol monophosphatase, putative / IMPase, putative (EC 3.1.3.25), encoded by VTC4.
- 1D-myo-Inositol 3-phosphate + H2O_c => myo-Inositol + Orthophosphate_c in the cytosol. inositol-1(or 4)-monophosphatase, putative / inositol monophosphatase, putative / IMPase, putative (EC 3.1.3.25), encoded by VTC4.
- 1D-myo-Inositol 1,4-bisphosphate + H2O_c => myo-Inositol 4-phosphate + Orthophosphate_c in the cytosol. 3(2),5-bisphosphate nucleotidase (EC 3.1.3.57), encoded by SAL1.
- 1D-myo-Inositol 1,3,4-trisphosphate + H2O_c => D-myo-Inositol 3,4-bisphosphate + Orthophosphate_c in the cytosol. 3(2),5-bisphosphate nucleotidase (EC 3.1.3.57), encoded by SAL1.
- Phosphatidylinositol-3,4,5-trisphosphate + H2O_c => 1-Phosphatidyl-D-myo-inositol 4,5-bisphosphate + Orthophosphate_c in the cytosol. expressed protein (EC 3.1.3.67), encoded by PEN2 or PEN3.

Genes: MIPS2, MIPS1, MIPS3, VTC4, VPS34, SAL1, AT1G10900, PIP5K1, AT1G60890, FAB1C, PIP5K2, PIP5K3, PIP5K5, PIP5K6, PIP5K9, FAB1B, PIP5K4, FAB1A, PEN2, PEN3, ATPI4K ALPHA, MIOX1, MIOX2, MIOX4, MIOX5